One subsystem of iECO103_1326, a genome-scale metabolic model of Escherichia coli O103:H2 str. 12009: 12 reactions and 13 genes.

reaction | equation | compartment | EC | gene rule | PMID
Glucose 6-phosphate dehydrogenase | D-Glucose 6-phosphate + NADP+ ⇌ 6-phospho-D-glucono-1,5-lactone + H+ + NADPH | cytosol | 1.1.1.363, 1.1.1.49 | zwf | -
6-phosphogluconolactonase | 6-phospho-D-glucono-1,5-lactone + H2O → 6-Phospho-D-gluconate + H+ | cytosol | 3.1.1.31 | ybhE | -
6-phosphogluconate dehydratase | 6-Phospho-D-gluconate → 2-Dehydro-3-deoxy-D-gluconate 6-phosphate + H2O | cytosol | 4.2.1.12 | edd | -
2-dehydro-3-deoxy-phosphogluconate aldolase | 2-Dehydro-3-deoxy-D-gluconate 6-phosphate → Glyceraldehyde 3-phosphate + Pyruvate | cytosol | 4.1.2.14, 4.1.2.55 | eda | -
Transaldolase | Glyceraldehyde 3-phosphate + Sedoheptulose 7-phosphate ⇌ D-Erythrose 4-phosphate + D-Fructose 6-phosphate | cytosol | 2.2.1.2 | talA or talB | -
Sedoheptulose 1,7-bisphosphate D-glyceraldehyde-3-phosphate-lyase | Sedoheptulose 1,7-bisphosphate ⇌ Dihydroxyacetone phosphate + D-Erythrose 4-phosphate | cytosol | 4.1.2.13 | fbaA | -
Transketolase | D-Erythrose 4-phosphate + D-Xylulose 5-phosphate ⇌ D-Fructose 6-phosphate + Glyceraldehyde 3-phosphate | cytosol | 2.2.1.1 | tktB | -
Transketolase | Alpha-D-Ribose 5-phosphate + D-Xylulose 5-phosphate ⇌ Glyceraldehyde 3-phosphate + Sedoheptulose 7-phosphate | cytosol | 2.2.1.1 | tktB | -
Phosphofructokinase (s7p) | ATP + Sedoheptulose 7-phosphate → ADP + H+ + Sedoheptulose 1,7-bisphosphate | cytosol | 2.7.1.11 | pfkA | -
Phosphogluconate dehydrogenase | 6-Phospho-D-gluconate + NADP+ → CO2 + NADPH + D-Ribulose 5-phosphate | cytosol | 1.1.1.44, 1.1.1.351 | gnd | -
Ribulose 5-phosphate 3-epimerase | D-Ribulose 5-phosphate ⇌ D-Xylulose 5-phosphate | cytosol | 5.1.3.1 | rpe | -
Ribose-5-phosphate isomerase | Alpha-D-Ribose 5-phosphate ⇌ D-Ribulose 5-phosphate | cytosol | 5.3.1.6 | rpiA or rpiB | -

Genes: eda, edd, fbaA, zwf, gnd, pfkA, ybhE, rpe, rpiA, rpiB, talA, talB, tktB

Subsystem: Pentose Phosphate Pathway